Regulator: domperidone
Type: chemical
Organism: Homo sapiens
Identifier: CHEBI:31515

Targets:
1. domperidone (chemical) down-regulates the activity of DRD2 by chemical inhibition. PMID 1975644, PMID 8301582
2. domperidone (chemical) down-regulates the activity of DRD3 by chemical inhibition. PMID 8301582, PMID 1975644